A KEGG ortholog group

Pathways:
* Neuroactive ligand-receptor interaction (map04080)
* Long-term depression (map04730)

Diseases:
* Autosomal recessive spinocerebellar ataxias (H01891)

Functional classification:
* KEGG Orthology (KO) > Brite Hierarchies > Protein families: signaling and cellular processes > Ion channels
* Ion channels > Ligand-gated channels > Glutamate (ionotropic)

The ortholog described above: glutamate receptor delta-2 subunit
KEGG ortholog K05207
Symbol: GRID2

Genes in model organisms:
* Homo sapiens (human): GRID2
* Mus musculus (house mouse): Grid2
* Rattus norvegicus (rat): Grid2
* Danio rerio (zebrafish): grid2

Cross-references:
* GO: 0004970 0005234
* TC: 1.A.10.1.8

References:
* Araki K et al. Selective expression of the glutamate receptor channel delta 2 subunit in cerebellar Purkinje cells. Biochem Biophys Res Commun 197:1267-76 (1993) PMID:7506541
